Subunit: FANCL
Organism: Homo sapiens

Complexes listed under this subunit:
FANCL x2 [PDB; PDB:3zqs]
UBE2T x2, FANCL x2 [KEGG-MEDICUS, PDB; PDB:4ccg]
L-B-P100 subcomplex: FAAP100, FANCB, FANCL [CORUM, hu.MAP; PMID 17396147]
FANCG x2, FANCA x2, FANCC, FAAP100 x2, FANCB x2, FANCE, FANCF, FANCL x2 [PDB; PDB:7kzp]
B7ZMF2, FANCG x2, FANCA x2, FANCC, FAAP100 x2, FANCB x2, FANCD2, FANCE, FANCF, FANCL x2 [PDB; PDB:7kzq]
Fanconi anaemia nuclear complex: CENPX, FANCG, FANCA, FANCC, FANCM, CENPS, FANCB, FAAP24, FANCE, FANCF, FANCL [Compleat]
Fanconi anemia core complex: FANCG, FANCA, FANCC, FAAP100, FANCM, FANCB, FAAP24, FANCE, FANCF, FANCL [CORUM, SIGNOR; PMID 17396147]
FA complex (Fanconi anemia complex): FANCG, FANCA, FANCC, FANCM, FANCB, FANCE, FANCF, FANCL [CORUM, Compleat, SPIKE; PMID 16116422]
B7ZMF2, FANCG x2, FANCA x2, FANCC, FAAP100 x2, FANCB x2, FANCD2, FANCE, UBE2T, FANCF, FANCL x2 [PDB; PDB:7kzt, PDB:7kzs, PDB:7kzr, PDB:7kzv]
FA core complex (Fanconi anemia core complex): FANCG, FANCA, FANCC, FAAP100, FANCB, RMI1, FANCE, FANCF, FANCL [CORUM, Compleat; PMID 12724401]
FA core complex (Fanconi anemia core complex): FANCG, FANCA, FANCC, FAAP100, FANCM, FANCB, FANCE, FANCF, FANCL [CORUM, Compleat; PMID 12973351, 17396147, 15502827, 12724401]
Fanconi anemia ubiquitin ligase complex: FANCG, FANCA, FANCC, FAAP100 x2, FAAP20, FANCB x2, FANCE, FANCF, FANCL x2 [ComplexPortal; PMID 24910428, 19965384, 24773018, 31666700, 14755292, 22343915]